# SP1 (Sp1 transcription factor) (part 3 of 3)

Organism: Homo sapiens
Source: CollecTRI
Content: signed transcription factor to target gene interactions collected from curated and text-mined resources

Targets with no sign in the literature, counted as activated by default, continued:
- SLC6A3: ExTRI; PMID 15816870
- FGL2: ExTRI, TRRUST; PMID 11170750, 12752447, 16709865
- TUBB3 (tubulin beta 3 class III): ExTRI; PMID 8955122, 9325332, 9677424
- SLC5A5: ExTRI; PMID 12475396
- ASF1A: ExTRI; PMID 17328667
- PRKCG (protein kinase C gamma): ExTRI; PMID 11060301, 11327698, 11336542, 11578973, 12105191, 12694408, 12727210, 15380450, 15533438, 17257588, 17509747, 18295514 and 4 more
- CIRBP: ExTRI; PMID 23046908
- CYP19A1: DoRothEA-A, ExTRI, HTRI, TRRUST; PMID 15072557, 22315456, 9865725
- CYP51A1: ExTRI; PMID 12145339
- GCH1: ExTRI; PMID 18004997
- LBR: ExTRI; PMID 10652194
- GATA3: ExTRI, NTNU curated, TRRUST; PMID 15486968
- DRG2: DoRothEA-A, ExTRI, HTRI, TRRUST; PMID 21296692
- TNK1: ExTRI; PMID 19481140
- MAZ: ExTRI; PMID 12684688
- BGLAP: ExTRI, GEREDB; PMID 11684680, 12700237, 21820092, 8055923, 8910434
- GRIA1 (glutamate ionotropic receptor AMPA type subunit 1): ExTRI; PMID 24576410
- OPRK1: ExTRI; PMID 12171913, 15800190, 16612131
- CYP7A1: TRRUST; PMID 9875228
- PDGFB: ExTRI, NTNU curated, TRRUST; PMID 11222751, 11967988, 15175554, 22415074, 8662647
- SRY: ExTRI, TRRUST; PMID 9582429
- SH3GL1: ExTRI; PMID 16990610
- GLTP (glycolipid transfer protein): ExTRI; PMID 20974858
- SGPL1: TRRUST; PMID 21184844
- BMAL1: ExTRI, NTNU curated; PMID 24030830
- B3GAT3: ExTRI; PMID 16807373
- IBSP (integrin binding sialoprotein): ExTRI; PMID 20682789
- ACTG2: ExTRI; PMID 16858008
- SLC10A4: ExTRI; PMID 11336542, 17192405, 7632694, 8405433, 9620554
- NME5: ExTRI; PMID 22564704
- MYH11: ExTRI; PMID 15486317
- GABRA6: ExTRI; PMID 17652716
- ARG1: GEREDB; PMID 15465791
- KL (klotho): ExTRI; PMID 12904318
- BRCA1: ExTRI, NTNU curated, TRRUST; PMID 15252835, 17373631, 18377656, 19466541
- ITIH3: ExTRI, GEREDB; PMID 14557073
- MTA2: ExTRI; PMID 11368903, 24010737
- CDH5: ExTRI; PMID 21464949
- FSCN1: ExTRI; PMID 20502940
- WNT2: ExTRI; PMID 17090534
- CCL19: ExTRI; PMID 23649655
- AEBP1: ExTRI; PMID 11934842
- ADAMTS4: ExTRI; PMID 22065068
- NEFL: ExTRI; PMID 7745611, 9039646
- LGALS3 (galectin 3): ExTRI; PMID 7553870
- DKC1: ExTRI, NTNU curated; PMID 12137939
- OXTR: ExTRI, TRRUST; PMID 16254027, 22030357, 24275011
- TRIM63: ExTRI; PMID 10954564, 22469463
- BAG2: ExTRI, TRRUST; PMID 22146591
- HBB: ExTRI; PMID 7567458
- GAPDH: ExTRI; PMID 21338575
- ALDH7A1: ExTRI; PMID 11438531, 11943774, 15781457
- S100A8: ExTRI; PMID 11032023
- MACC1: ExTRI; PMID 23800415
- AKR1B10 (aldo-keto reductase family 1 member B10): ExTRI, NTNU curated; PMID 11145742
- SERPINA5: ExTRI; PMID 9601089
- SLC4A2: ExTRI, TRRUST; PMID 23121767
- LIPH: ExTRI; PMID 15215249, 8780723
- FGF4: ExTRI; PMID 15803454
- MYBL1: ExTRI, TRRUST; PMID 10951586
- TSG101: ExTRI; PMID 17321722
- EFNB2 (ephrin B2): ExTRI; PMID 19883626
- VLDLR: ExTRI; PMID 23811271
- GCNT1 (glucosaminyl (N-acetyl) transferase 1): HTRI; PMID 17530395
- COL3A1: ExTRI; PMID 11348466
- ELANE: ExTRI; PMID 17634217
- CBFB: TRRUST; PMID 9064279
- CYP46A1 (cytochrome P450 family 46 subfamily A member 1): ExTRI; PMID 18445135
- CXADR: TRRUST; PMID 22190856
- ROS1: ExTRI; PMID 17890327, 22113199
- PLAAT3 (phospholipase A and acyltransferase 3): ExTRI; PMID 12054540
- SERPINH1: ExTRI; PMID 10585450
- PSG5: ExTRI; PMID 15013634, 16563348, 23418492
- SLC1A3: ExTRI, NTNU curated; PMID 20018729
- PDYN: ExTRI; PMID 22698692
- CD248: GEREDB; PMID 18813310
- MST1R: ExTRI; PMID 18165235
- NRF1: ExTRI; PMID 15479157
- SULT1A3: ExTRI; PMID 15383623
- PDLIM7: ExTRI; PMID 10497114
- DDB2: TRRUST; PMID 12527763
- MX2: ExTRI, NTNU curated; PMID 24056275
- MVP: ExTRI; PMID 15047174, 24173679
- CHRNA2: ExTRI; PMID 9677424
- ALMS1: GEREDB; PMID 20381594
- MAP3K5: ExTRI; PMID 12420215
- ESR1: ExTRI, TRRUST; PMID 10982795, 11345900, 12237165, 12429135, 15691879, 18006846, 19351845, 21191649, 21235772, 22622808, 23209644
- TFAP2C: ExTRI, NTNU curated; PMID 12801994
- LMO4: ExTRI, TRRUST; PMID 23291272
- PDIA3: ExTRI; PMID 8503862
- CEACAM1: HTRI; PMID 21050451
- IFNGR1: ExTRI, TRRUST; PMID 11477089, 17339358
- PROM1: ExTRI, TRRUST; PMID 22945648
- EPAS1: ExTRI, NTNU curated; PMID 16394508, 17202795
- LMNA: ExTRI; PMID 15219855
- ASPH: HTRI; PMID 17681019
- WEE1 (WEE1 G2 checkpoint kinase): ExTRI; PMID 15735666
- CYP3A4: ExTRI, TRRUST; PMID 11495920, 15100175
- PKD1: ExTRI, GEREDB; PMID 15770226, 17890878, 18922886
- TFPI2: TRRUST; PMID 12446683
- ESR2: ExTRI; PMID 12787135
- ADRA2A: ExTRI; PMID 8613257
- PDE6B: TRRUST; PMID 11438531
- BAX: DoRothEA-A, ExTRI, TRRUST; PMID 10510469, 11278953, 11748232
- CHRNA3: ExTRI; PMID 17344216, 7721749
- CTNND1: ExTRI; PMID 1754393, 21336985
- SCARB1: ExTRI; PMID 10801817, 12816880
- FBLN1: ExTRI, TRRUST; PMID 11829738
- SERPINB1: ExTRI, HTRI; PMID 10861849
- BMP7: ExTRI, GEREDB, NTNU curated; PMID 20375015
- RRM2: ExTRI, NTNU curated; PMID 11978967
- PPP2R1B: ExTRI; PMID 22827437
- COX17: ExTRI, GEREDB, TFactS; PMID 11997103
- EMC7: ExTRI; PMID 23523134
- CD33: ExTRI; PMID 9734649
- CCNG2: ExTRI; PMID 19753117
- ADRA1D: ExTRI; PMID 11481261, 11967987, 1524678, 15831516, 17384146, 2072909, 22415074, 7601417, 7926810, 8065328
- B3GNT9: ExTRI; PMID 15485816, 22415074
- TF (transferrin): TRRUST; PMID 8548503
- STXBP2: ExTRI; PMID 22694344
- KCTD10: ExTRI, GEREDB, HTRI; PMID 19154347
- IFI16: ExTRI, NTNU curated; PMID 22291595, 9136080
- GH1: ExTRI; PMID 10698168, 1427648, 2033067, 2181288, 2659342, 8754847
- PTK7: ExTRI; PMID 17671748
- POU1F1 (POU class 1 homeobox 1): ExTRI; PMID 11722845
- PLG: ExTRI; PMID 17663741
- NFATC2: GEREDB; PMID 15743762
- FOLR2: ExTRI; PMID 16740727
- SCNN1B: TRRUST; PMID 11934701
- HOXB7: TRRUST; PMID 12697323
- EPHX1: ExTRI; PMID 24315822
- RET: ExTRI; PMID 18522535
- BLOC1S6: ExTRI; PMID 22564704
- SLC26A5: ExTRI; PMID 19264593
- FLT1: ExTRI; PMID 17409437
- SLC31A1: ExTRI, TRRUST; PMID 18990686, 20159940, 21056687, 22172574, 24122978
- WNK1: ExTRI; PMID 11459171
- TNFRSF1B: ExTRI; PMID 22019592, 22615874, 8954938
- UPK1B: HTRI; PMID 16354592
- FLG (filaggrin): ExTRI; PMID 16691198
- GNAI2: ExTRI; PMID 24580717
- SLC25A5: ExTRI, GEREDB; PMID 10393330, 10446910, 10449239, 10657244, 11683873, 8702555
- HLA-DQB1: ExTRI; PMID 8955122
- FGFBP1: ExTRI, TRRUST; PMID 10871606
- GATA6: GEREDB; PMID 14988427
- LHB: ExTRI; PMID 10935547, 11682622, 11781541, 12039067, 12554796, 14766009, 14988433, 15469090, 19106225, 20087433, 9582327
- POR: ExTRI, SIGNOR, TRRUST; PMID 10864447, 21900384, 8660656
- MRGPRF (MAS related GPR family member F): ExTRI; PMID 24314650
- TARBP2: ExTRI; PMID 16343534
- CDK5R2 (cyclin dependent kinase 5 regulatory subunit 2): ExTRI, NTNU curated; PMID 19437621
- KEAP1: ExTRI; PMID 23047008
- TPM2: GEREDB; PMID 8044694
- AKAP12: ExTRI, NTNU curated; PMID 17626016, 20568114
- AVP: ExTRI; PMID 1448110
- CACNA1A: ExTRI; PMID 9353275
- ILK: ExTRI; PMID 19176380, 24361375
- CD19: DoRothEA-A, HTRI; PMID 9233624
- C4A: TFactS, TRRUST; PMID 9574539
- MEN1: ExTRI; PMID 18754863
- DAXX: ExTRI; PMID 23295648
- SLC5A2: ExTRI; PMID 20060848
- RNASE2 (ribonuclease A family member 2): ExTRI, GEREDB; PMID 17927842, 19115260
- MCAM: GEREDB; PMID 10571724
- SUMO3: ExTRI; PMID 21291420
- HBA2: ExTRI; PMID 7638173
- TNIP1: ExTRI; PMID 23464785
- OAT: ExTRI, TRRUST; PMID 2373169, 7523372
- CEP131: ExTRI; PMID 23137637
- PADI4: ExTRI, HTRI; PMID 17456793
- NTRK1: ExTRI; PMID 19643914, 19656944, 21123453
- PTH: ExTRI; PMID 12810570, 15001549, 15890770
- SYP: ExTRI, TRRUST; PMID 12492469
- ETS2 (ETS proto-oncogene 2, transcription factor): ExTRI, NTNU curated; PMID 20045441
- YEATS4: ExTRI; PMID 20153453
- SRC: ExTRI, TRRUST; PMID 10625617, 19112177
- CARM1: ExTRI; PMID 21191649
- CHRNB4 (cholinergic receptor nicotinic beta 4 subunit): ExTRI, TRRUST; PMID 10771000, 11742001, 9325332
- RAB20: ExTRI; PMID 23018034
- AGER: ExTRI; PMID 10829018, 9812979
- HMOX1: ExTRI, NTNU curated; PMID 20351094
- AGXT: ExTRI, GEREDB; PMID 12169688
- HSPA4: ExTRI; PMID 24669866, 2674689, 7553870, 9060426
- DLK2: ExTRI; PMID 22185379
- FBN1: ExTRI, TRRUST; PMID 23860323
- NFKB2: TRRUST; PMID 7541912
- PML (PML nuclear body scaffold): ExTRI; PMID 9819401
- SLC39A1: ExTRI, TRRUST; PMID 19026724
- ADAM15: ExTRI; PMID 21196774
- MDC1: ExTRI; PMID 18173747
- CD82: ExTRI; PMID 19115260
- NR3C2: ExTRI, NTNU curated; PMID 8961265
- APLN: ExTRI; PMID 23992409
- SLC11A1: ExTRI; PMID 18786141
- PRKCB: ExTRI; PMID 12105191, 20179320
- BACE2: GEREDB, TRRUST; PMID 15857888
- RBL2: ExTRI; PMID 11158299
- SPI1: ExTRI; PMID 10446912, 12706891, 22734486
- TNFSF13: ExTRI; PMID 22296504
- GAL: ExTRI; PMID 24487089
- S100A12 (S100 calcium binding protein A12): ExTRI; PMID 16764828
- MRAP: ExTRI; PMID 19457996
- SLC22A4: ExTRI; PMID 17142562
- WNT9A: ExTRI; PMID 24778176
- IGFBP4: DoRothEA-A, ExTRI, HTRI, TRRUST; PMID 10342835
- TSPO: ExTRI; PMID 17402746, 21958735
- GSTK1: ExTRI; PMID 15790310
- TTF1: ExTRI; PMID 21784970
- PI3: ExTRI; PMID 15528272, 19145069
- IL6: CytReg, ExTRI, NTNU curated, TRRUST; PMID 15688401, 18502099, 21518763, 7499267
- CLCN2: ExTRI; PMID 10198359, 12714379
- EMB: ExTRI, GEREDB; PMID 10580152
- POLD2: TRRUST; PMID 10978529
- CES2: ExTRI; PMID 15283701
- GHR: ExTRI; PMID 11390427
- ZNF148: ExTRI; PMID 12771217
- DAG1: ExTRI, NTNU curated; PMID 19657058
- SOD3: ExTRI; PMID 15451065, 18314536, 20079429
- TFF1: ExTRI, HTRI; PMID 15541729, 15987735, 18543253
- CRYAB: ExTRI, GEREDB; PMID 17939115
- NFIC: ExTRI; PMID 18775869
- CHD5: ExTRI; PMID 24243398
- PTGER4: ExTRI, GEREDB; PMID 14634592, 18346464, 19934343
- FGFR3: TRRUST; PMID 22334592
- INS: ExTRI; PMID 14744869, 14998783, 15001547, 15330762, 17446237, 17449871, 18664368, 19485892, 23027183, 23626778, 9348238
- CXCL2 (C-X-C motif chemokine ligand 2): CytReg, ExTRI, GEREDB, NTNU curated; PMID 15666090
- XPC: ExTRI, TRRUST; PMID 19934262, 21507255
- EIF2AK1: ExTRI; PMID 11955629
- CYP3A5: DoRothEA-A, HTRI, TRRUST; PMID 11485307
- MEFV: ExTRI; PMID 15907486
- USP7: TRRUST; PMID 7642633
- VCAM1: ExTRI; PMID 11133225, 7499419
- COL7A1: DoRothEA-A, GEREDB, HTRI, TRRUST; PMID 10980546, 9092567
- CFTR: ExTRI, TRRUST; PMID 16877677, 17678620
- MPG: TRRUST; PMID 10563836
- CASP3: ExTRI, TRRUST; PMID 11773055, 18384375, 22975163
- ADO: ExTRI; PMID 18097593
- CREBBP: ExTRI; PMID 12169688, 12200429, 15184875, 15576380, 15713621, 18571793, 20096088, 20130956, 21191649, 21464950, 23297421, 9765204
- PTH1R: ExTRI; PMID 11116210
- HLA-DRB1: ExTRI; PMID 14561739, 15142888, 18097593, 20515942
- XYLT2: ExTRI; PMID 22886070
- SETDB1: ExTRI; PMID 17142323
- H1-6: ExTRI, GEREDB; PMID 12210738, 8867811
- CAV3: ExTRI; PMID 23868804
- TOP2B: ExTRI, GEREDB; PMID 12197834
- ULBP1: ExTRI, NTNU curated; PMID 16901903
- MECP2: GEREDB; PMID 9160753
- PRKACA: ExTRI; PMID 10949931, 11562358, 12169688, 12694408, 12759366, 16574895, 16790435, 9415398, 9458366
- CD83: TRRUST; PMID 12182451
- PPP1CC: ExTRI; PMID 12684058, 9028876
- HCK: ExTRI; PMID 9822652
- ADH1B: GEREDB; PMID 1446829
- AMY1A: ExTRI; PMID 12620400
- GFAP: ExTRI; PMID 19325229
- RPS3A: ExTRI, TRRUST; PMID 12463423
- SH3PXD2A (SH3 and PX domains 2A): ExTRI; PMID 24056275
- NOS1: TRRUST; PMID 12237165
- C1QBP: DoRothEA-A, HTRI, TRRUST; PMID 11278463
- SUMO2: ExTRI; PMID 21965678
- ELAVL1 (ELAV like RNA binding protein 1): ExTRI; PMID 23176121
- PSIP1: ExTRI, TRRUST; PMID 22019592, 22615874, 23386123
- DLST: ExTRI; PMID 12788094
- PLAA: TRRUST; PMID 18291623
- NDUFS8: ExTRI, HTRI, NTNU curated; PMID 11955626
- LAMA3: ExTRI; PMID 18664273
- LGALS1: ExTRI, GEREDB; PMID 10760565, 16105842, 9931450
- LIN28A: ExTRI; PMID 23318446
- SFTPB: ExTRI, GEREDB, HTRI, NTNU curated; PMID 10710519, 19096034, 20418387, 9006959
- ATP1B1: ExTRI; PMID 10811658, 24219545
- BCL2L1: ExTRI; PMID 21184768
- DLC1: ExTRI; PMID 19116449
- ADRB3: DoRothEA-A, HTRI, TRRUST; PMID 11316759
- NT5E: ExTRI, TRRUST; PMID 10428853, 22899823
- AKR1B15 (aldo-keto reductase family 1 member B15): ExTRI; PMID 11145742
- PPP2R1A: ExTRI; PMID 22827437
- PPP2CA: ExTRI; PMID 12076969, 19420015, 19750005, 21420382
- TYMP: TRRUST; PMID 17805539
- MSTN: ExTRI; PMID 10652194
- EDF1: ExTRI, GEREDB; PMID 16567061
- ITGAX: DoRothEA-A, ExTRI, HTRI, TRRUST; PMID 11937543, 7678251, 8649405, 9250811, 9295016, 9360988
- AGA: ExTRI; PMID 11741291
- NKX2-1: DoRothEA-A, ExTRI, HTRI, NTNU curated, TRRUST; PMID 10684967, 15264213
- IGF1: ExTRI; PMID 11026572, 12217897, 14593001, 7896792, 8184747, 8910531, 8940191
- CCK: DoRothEA-A, ExTRI, HTRI, TRRUST; PMID 8561897
- SLC5A1: ExTRI, NTNU curated; PMID 10762614, 18339704, 20060848, 20073493, 20600102
- MUC1: ExTRI; PMID 11313016, 15849214, 17575006, 17600314
- SLC17A6: ExTRI; PMID 18440316
- ITGAV: ExTRI, TFactS, TRRUST; PMID 10504395, 12136940, 23319049, 23345412
- FES: ExTRI, TRRUST; PMID 1874737, 8657143
- ASCL1: ExTRI; PMID 17728141, 20599619
- CCND3: ExTRI; PMID 10361118, 9503147
- SPINT1: ExTRI; PMID 18769935
- HBG1: ExTRI; PMID 17958743, 1912570, 7684493, 8192145
- PSMA5: ExTRI; PMID 11060301, 18258854, 18632621, 19464346, 9756852
- MPL: ExTRI; PMID 18295514
- NCOA3: ExTRI; PMID 23660594
- SLC25A20: TRRUST; PMID 21130740
- KCTD11: ExTRI, GEREDB, TRRUST; PMID 20591193
- GIT1: ExTRI; PMID 20408811
- CD74: ExTRI; PMID 10567217, 17511886, 8955189
- LYZ: ExTRI, TRRUST; PMID 15504356
- APRT: ExTRI; PMID 10976926, 11870072
- CETP: ExTRI, TFactS, TRRUST; PMID 10669650, 12730302
- SYN1: ExTRI, NTNU curated; PMID 23250796
- FOXP3: IntAct; PMID 19109157
- SP2: ExTRI; PMID 18996436
- GTF2B: ExTRI; PMID 12972613, 22265959
- MBP: ExTRI, NTNU curated; PMID 10457364, 12773549, 15523643, 15695521, 17403142, 19145069, 20882567
- SLC2A3: ExTRI, HTRI; PMID 17920708
- TFAP2A: ExTRI; PMID 12975361, 18472212, 18996436, 22745243, 22827437, 8617793, 9154804, 9287317
- BSX: ExTRI, NTNU curated; PMID 17944879
- TP73: ExTRI; PMID 10574463
- MS4A1: ExTRI; PMID 20686505
- ERVK-11 (endogenous retrovirus group K member 11): ExTRI; PMID 9261391, 9420220
- NR4A1: TRRUST; PMID 8961265
- ITGB2: ExTRI, TRRUST; PMID 8670251, 9582348
- PTEN: ExTRI, TRRUST; PMID 12804776, 19114034, 22030357, 22810004, 23104175
- CA2: ExTRI; PMID 21130740, 22564704, 8621466
- C4B_2: ExTRI, NTNU curated, TRRUST; PMID 24056275, 9574539
- PAPSS1: ExTRI; PMID 11396968
- EEF1A2 (eukaryotic translation elongation factor 1 alpha 2): ExTRI; PMID 17258390
- LAMTOR5: ExTRI; PMID 23291272
- PAEP: ExTRI, HTRI; PMID 11369448, 24060634
- CYP2B6: ExTRI; PMID 20371701, 8751713
- CD28: ExTRI, TRRUST; PMID 10510368, 11342633
- IL24: ExTRI; PMID 20383178
- SLC2A4: ExTRI; PMID 22016564
- SLC13A4: ExTRI, NTNU curated, TRRUST; PMID 23485456
- ATP12A: ExTRI; PMID 19420113
- MAP2K1: ExTRI; PMID 16452190, 17889508
- CAD: ExTRI, HTRI; PMID 12746293, 1346130, 16675542, 7905000
- MAP3K1: ExTRI; PMID 16452190
- FBP1: TRRUST; PMID 11023824
- WRN: TRRUST; PMID 11896071
- SERPINC1: ExTRI; PMID 3476935
- GNRH1: TFactS; PMID 16139796
- CDH11: ExTRI; PMID 24130169
- KIFBP: ExTRI; PMID 15215249, 17460244
- MAPK8: ExTRI; PMID 14561739, 16452190, 9295358
- ACAN: TRRUST; PMID 12081893
- LTF: ExTRI, TRRUST; PMID 10845904, 9666128
- PDGFRA: ExTRI; PMID 14593115, 21289081
- SNCG: ExTRI; PMID 14645499
- SCD: ExTRI; PMID 20109524
- TBX21: TRRUST; PMID 17075044
- NPHS1: ExTRI; PMID 19816048
- LTB: ExTRI; PMID 15910501
- ALG3: ExTRI; PMID 12421830
- ITGAM: ExTRI; PMID 8096519, 8955212, 9295357
- GPR39: ExTRI, TRRUST; PMID 17488974
- CCKBR: GEREDB; PMID 17889508
- ALCAM: ExTRI; PMID 22941204
- MFN2: ExTRI; PMID 22253285
- GCK: ExTRI, NTNU curated; PMID 17446237, 17686483, 19411616
- POLDIP3: ExTRI; PMID 11168597
- DLEC1: HTRI; PMID 19116449
- GSN: ExTRI; PMID 17257588
- PLIN2: ExTRI; PMID 19936089
- NOX1: ExTRI; PMID 18454179
- CGB8 (chorionic gonadotropin subunit beta 8): ExTRI; PMID 10551788
- BDNF: ExTRI; PMID 17599098
- ORC2 (origin recognition complex subunit 2): ExTRI; PMID 21879882
- SUMO1: ExTRI; PMID 24706897
- ACTA2: ExTRI; PMID 16858008
- TFB1M: ExTRI; PMID 23516108
- ARNT: ExTRI; PMID 14529614
- IL2RB: GEREDB, TRRUST; PMID 9199305
- BDKRB1: TRRUST; PMID 10842322
- ACTB: ExTRI; PMID 7621073
- ST6GALNAC3: ExTRI, NTNU curated; PMID 10731711
- ATM (ATM serine/threonine kinase): ExTRI, TRRUST; PMID 11466608, 15837784
- RARG: ExTRI; PMID 1320193
- UGT1A7: ExTRI; PMID 1390623
- COL10A1: ExTRI, GEREDB; PMID 15849196, 9497390
- LIPE: ExTRI, NTNU curated; PMID 16269451
- FABP6: ExTRI, TRRUST; PMID 11684682
- MB: GEREDB; PMID 20675543
- VIP: ExTRI; PMID 8948424
- CALM1: ExTRI; PMID 10945244, 9348238
- PLP1: ExTRI; PMID 7692880
- TBX2: ExTRI; PMID 18640248
- PDGFD: ExTRI; PMID 16189269, 18258854
- CDH1 (cadherin 1): ExTRI; PMID 16116478, 24130169, 9328434
- GATA4: GEREDB; PMID 14988427
- CYP1A1: ExTRI; PMID 1356762, 24382322, 9651398
- BMI1: ExTRI; PMID 23601184
- TCF3 (transcription factor 3): ExTRI; PMID 16951349
- LCP1: ExTRI; PMID 16281503
- AGTRAP: ExTRI; PMID 22282354
- CD40: ExTRI; PMID 11751910
- MCTS1: TRRUST; PMID 12938157
- TAT: ExTRI; PMID 15706661, 2657100, 7621073, 9566873
- CALCA (calcitonin related polypeptide alpha): ExTRI; PMID 18353772, 7721877
- HLA-G: TRRUST; PMID 11137218
- AKT1: ExTRI; PMID 15342781, 18353772, 19145069, 21520171
- NLRP1 (NLR family pyrin domain containing 1): ExTRI; PMID 15175554
- COL5A3: GEREDB; PMID 20424664
- IMPDH2: TRRUST; PMID 7896827
- PTGES: ExTRI, GEREDB, TRRUST; PMID 12818425, 20688046
- KISS1R: ExTRI, GEREDB; PMID 20152817, 20375015
- TP53: ExTRI; PMID 11384995, 14962081, 15489892, 15780936, 18714402, 19244234, 19846904, 22001409, 7478550
- ERCC3: ExTRI; PMID 11278765
- MYB: ExTRI, HTRI, NTNU curated; PMID 7559553
- MNDA: TRRUST; PMID 8809111
- UBE2B: ExTRI; PMID 18385908
- P2RX7: ExTRI; PMID 23139414
- PTPA: NTNU curated; PMID 22827437
- CDH2: ExTRI, TRRUST; PMID 15541732
- AGT: TRRUST; PMID 12032593
- LCAT (lecithin-cholesterol acyltransferase): DoRothEA-A, ExTRI, HTRI, TRRUST; PMID 9610763
- COX6A1: ExTRI, GEREDB; PMID 15276212
- SLC11A2: ExTRI; PMID 23814049
- ECEL1: ExTRI; PMID 18192274
- LSP1: TRRUST; PMID 9257843
- PPP1R9B: ExTRI; PMID 21184844
- ATP7A (ATPase copper transporting alpha): ExTRI; PMID 23814049
- MMUT: ExTRI; PMID 15780936
- PREX1 (phosphatidylinositol-3,4,5-trisphosphate dependent Rac exchange factor 1): ExTRI, NTNU curated; PMID 21636851
- PEBP1: ExTRI, GEREDB; PMID 24386147, 9105667
- CAV1: ExTRI, NTNU curated, TRRUST; PMID 10684646, 15531587, 17108117, 21631282, 23280667
- ARHGDIA: ExTRI; PMID 11060289
- POLE2: GEREDB, TRRUST; PMID 11433027
- CDH3: ExTRI, TRRUST; PMID 19882246, 9328434
- NOTCH1 (notch receptor 1): ExTRI; PMID 24301524
- LPL: ExTRI, TRRUST; PMID 18793716, 9788252
- JAM2: GEREDB; PMID 19164472
- RHO: GEREDB, SIGNOR; PMID 15781457
- SP5: ExTRI; PMID 17090534
- SRSF7: ExTRI, NTNU curated; PMID 23018034
- ORM1 (orosomucoid 1): ExTRI; PMID 7926810
- SMARCC1: ExTRI, GEREDB; PMID 15187086, 16288722
- PDHA1 (pyruvate dehydrogenase E1 subunit alpha 1): TRRUST; PMID 8476854
- TH: ExTRI, TFactS, TRRUST; PMID 10842166, 12670703, 14651963, 20124442, 9751166
- IKBKB (inhibitor of nuclear factor kappa B kinase subunit beta): ExTRI; PMID 23784082
- NES: ExTRI, GEREDB; PMID 15135078, 19245830
- TRH: ExTRI; PMID 20136691, 9421415
- PTN: ExTRI, TRRUST; PMID 10962555
- ADM: ExTRI; PMID 17719138
- CD163: TRRUST; PMID 10725797
- BMP4: ExTRI; PMID 17350185, 21411747
- ST8SIA1: ExTRI; PMID 11098147
- GDF5: ExTRI, TRRUST; PMID 23825960, 24861163
- LYPD3: ExTRI; PMID 17278103
- FGF21 (fibroblast growth factor 21): ExTRI; PMID 23018034
- KCNQ1: ExTRI; PMID 17443681
- SKAP2: ExTRI; PMID 15731358
- UBC: DoRothEA-A, ExTRI, HTRI, TRRUST; PMID 11872750, 17409431, 19733223
- ASPN: ExTRI, TRRUST; PMID 21528154
- PLAAT1: GEREDB; PMID 12054540
- CALM3: ExTRI; PMID 23018034
- LMX1A: ExTRI; PMID 24018208
- GC: ExTRI; PMID 12052832, 17312152, 19244234, 23137637, 24382322, 9493965, 9632663
- GRIA2: ExTRI; PMID 21948504, 23389038, 24576410
- XRCC1: ExTRI; PMID 16652158
- IGFBP2: ExTRI; PMID 11953011, 20370577
- NFATC1: ExTRI; PMID 18156209
- IP6K2: ExTRI; PMID 23018034
- ME3: ExTRI; PMID 22689881
- MAPK14: ExTRI; PMID 15215249
- FZD5: ExTRI; PMID 17273778
- CIC: ExTRI, TRRUST; PMID 18706393, 18795892, 23370576
- KCNE1: ExTRI; PMID 16790435, 17443681
- NEU3: ExTRI, NTNU curated; PMID 20518744
- UCP3: ExTRI; PMID 24391766
- POLL: ExTRI; PMID 17099721
- MSRB1: ExTRI; PMID 17519015
- SCGB1A1: ExTRI, GEREDB; PMID 9545321
- HDC: ExTRI; PMID 14670968, 16357063, 16949047, 17827213
- APOB: ExTRI; PMID 21779326
- BRK1: ExTRI; PMID 24680773
- CP: TFactS
- SIN3A: ExTRI; PMID 11477107
- ACVRL1: ExTRI, GEREDB, TRRUST; PMID 20587022, 23048070
- NQO2: DoRothEA-A, ExTRI, HTRI, TRRUST; PMID 11154737, 15451063
- PRSS50: ExTRI, GEREDB, TRRUST; PMID 17283160, 18462069, 20506264
- COPS5: ExTRI, NTNU curated, Pavlidis2021; PMID 18593980
- CENPX: ExTRI; PMID 12657651
- PRND (prion like protein doppel): ExTRI; PMID 24339999
- PROS1: ExTRI, GEREDB; PMID 14652633, 16672217, 20200160
- PELO: TRRUST; PMID 17669516
- ACAT1: ExTRI; PMID 18800626
- COL18A1: TRRUST; PMID 11093745
- SNRPN: ExTRI, TRRUST; PMID 16116039
- TEC: ExTRI; PMID 19843184, 9177279
- KCNJ2: ExTRI, GEREDB, NTNU curated; PMID 9712915
- EIF2AK2: ExTRI; PMID 12954221, 16339759, 22873641
- ABCC2: ExTRI; PMID 11557127
- ADAMTS1: ExTRI; PMID 19007777
- COX5B: ExTRI; PMID 8382696
- ROBO4: ExTRI; PMID 24989473
- RAF1: ExTRI; PMID 20971080
- IGKV1D-39: ExTRI; PMID 18811981
- LITAF: ExTRI; PMID 1730658
- DRD1 (dopamine receptor D1): ExTRI, NTNU curated; PMID 10984499
- IFNA1: ExTRI; PMID 16387799
- COL5A2 (collagen type V alpha 2 chain): ExTRI; PMID 11348466
- KNTC1: ExTRI; PMID 11438531, 15781457
- KRT18: DoRothEA-A, ExTRI, GEREDB, HTRI, TRRUST; PMID 10094831, 7537848
- GABPA: ExTRI; PMID 18378679
- hsa-miR-335-5p: ExTRI; PMID 21618216
- EPHB1: ExTRI; PMID 9918860
- PECAM1: NTNU curated; PMID 8955189
- NGB: ExTRI; PMID 22239089
- DMD (dystrophin): ExTRI, Pavlidis2021; PMID 15550398, 19943855, 27143785
- UCP2 (uncoupling protein 2): ExTRI, NTNU curated; PMID 24417972
- PSAP: ExTRI; PMID 9751800
- SYT11: ExTRI; PMID 17192956
- SOX17: ExTRI; PMID 20204374
- TPK1: ExTRI, NTNU curated; PMID 16262001
- RPS27A: ExTRI; PMID 24646001
- ITGA6 (integrin subunit alpha 6): GEREDB; PMID 11336792
- TNNI3: TRRUST; PMID 10652194
- HDAC7: NTNU curated; PMID 20889501
- USF2 (upstream transcription factor 2, c-fos interacting): ExTRI; PMID 14514691, 15479157
- LHX4 (LIM homeobox 4): ExTRI, NTNU curated; PMID 18053794
- SLC2A2: ExTRI; PMID 7487103
- MUC5B: ExTRI, NTNU curated; PMID 17600309
- ALOX15B: ExTRI, TRRUST; PMID 14711820, 15247906
- ABCG1: ExTRI; PMID 22155456
- FUS: ExTRI; PMID 23834335
- CEACAM5: ExTRI, NTNU curated; PMID 7641207
- HSD17B7: ExTRI; PMID 15731358
- AREG (amphiregulin): TRRUST; PMID 14742435
- SLC10A7: ExTRI; PMID 9839801
- BMPR1A: ExTRI; PMID 21872883
- KAT5: TFactS
- MUC4: ExTRI, GEREDB, TRRUST; PMID 11418607, 15461591
- CYP2F1: DoRothEA-A, ExTRI, HTRI, TRRUST; PMID 15860659
- REST: ExTRI, NTNU curated; PMID 21179468
- CYP2J2: ExTRI; PMID 15466638
- ELF1: ExTRI; PMID 18378679
- BRD1: ExTRI; PMID 18509005
- NRP1: ExTRI; PMID 12577308, 19590177, 20739403, 20950431
- F7: DoRothEA-A, ExTRI, HTRI, TRRUST; PMID 8618898, 9716591
- MSH6: ExTRI, NTNU curated; PMID 14585961
- NPPA: ExTRI, NTNU curated; PMID 20874724, 9295358
- NTF3: ExTRI; PMID 17059557
- ADH5 (alcohol dehydrogenase 5 (class III), chi polypeptide): ExTRI; PMID 12004059, 9867805
- ACSBG1: GEREDB; PMID 16125341
- PPARA: ExTRI, NTNU curated; PMID 24451878
- DDB1: TRRUST; PMID 12527763
- L1CAM: ExTRI; PMID 18673381
- KCNMB1: ExTRI, GEREDB; PMID 19303925, 24914190
- FURIN: DoRothEA-A, HTRI; PMID 8132667
- SPMAP2: ExTRI; PMID 15486317
- FUT4: ExTRI, TRRUST; PMID 23959823
- SNAP25: ExTRI, TRRUST; PMID 18194215
- TBK1: ExTRI; PMID 16478973
- CKM: ExTRI; PMID 8382608
- WAS: TRRUST; PMID 10066431
- SCN5A: ExTRI; PMID 10551797, 1899487
- GUCY1A1: GEREDB; PMID 17170090
- HSPB2: ExTRI; PMID 17939115
- PRPH: ExTRI, NTNU curated; PMID 7622044
- GRP: ExTRI; PMID 16267018
